# References for The Semiaza-Bambusuril (Semiaza-Bambusuril) Family (TC 1.D.178)

Khurana, R., F. Yang, R. Khurana, J. Liu, E. Keinan, and O. Reany. (2022). -Bambusurils are anion-specific transmembrane transporters. Chem Commun (Camb) 58: 3150-3153.